Relations between molecules in a Homo sapiens pathway from INOH.
The pairs below are inferred automatically from reactions and complexes. Any citations are for those, not for the pair itself. Where INOH names a whole class, such as kinases, every member is listed, tested or not.

Each of coenzyme A, succinyl-CoA, succinic acid is consumed under control of SUCLA2.
Each of coenzyme A, succinic acid is used to produce succinyl-CoA.
succinyl-CoA is used to produce ATP, coenzyme A, succinic acid.
SUCLA2 controls production of coenzyme A, succinic acid, succinyl-CoA.
Orthophosphate reacts with succinyl-CoA.
coenzyme A reacts with succinic acid.
succinyl-CoA reacts with ADP.

Genes (1): SUCLA2
Small molecules (6): ADP; ATP; Orthophosphate; coenzyme A; succinic acid; succinyl-CoA

Pathway: CoA + ATP + Succinic acid = Succinyl-CoA + ADP + Orthophosphate ( Citrate cycle )